Regulon: ArgR regulon
Species: Bacteroides cellulosilyticus DSM 14838
Database: RegPrecise 3
Biological process: Arginine biosynthesis
Effector: Arginine
Regulator family: ArgR
Regulator locus tag: BACCELL_01193
Regulog: ArgR - Bacteroidaceae
Regulator type: Transcription factor
Regulation mode: repressor
Size: 6 genes in 1 operons
Method: comparative genomics reconstruction; positions are relative to the first gene's start codon

Regulated operons:
- argR-argA2-argG-BACCELL_01196-argC-argD. Site: TTAGAATAATTATACAGA at -21 (score 6.1). Genes: argR (BACCELL_01193): Arginine regulatory protein ArgR; argA2 (BACCELL_01194): Predicted N-succinyl-L-glutamate synthase (EC 2.3.1.-); argG (BACCELL_01195): Argininosuccinate synthase (EC 6.3.4.5); BACCELL_01196: hypothetical protein; argC (BACCELL_01197): N-acetyl-gamma-glutamyl-phosphate reductase (EC 1.2.1.38); argD (BACCELL_01198): Acetylornithine aminotransferase (EC 2.6.1.11).
